Reaction: Delta Guanidinovaleric acid (MNXM1093081) [side 1] + H(+) (MNXM1) [side 1] + ADP (MNXM40333) [side 1] + phosphate (MNXM9) [side 1] = Delta Guanidinovaleric acid (MNXM1093081) [side 2] + ATP (MNXM3) [side 1] + H2O (WATER) [side 1]
Mass and charge balanced. Transport between compartments.

The same reaction in each source database:
- BiGG: ADP C10H12N5O10P2 [cytosol] + H+ [cytosol] + Phosphate [cytosol] + Delta Guanidinovaleric acid [cytosol] = ATP C10H12N5O13P3 [cytosol] + H2O H2O [cytosol] + Delta Guanidinovaleric acid [periplasm]

Names: Guanidinovaleric acid transport via ABC system periplasm

Source identifiers: BiGG GUDPTNabcpp
MetaNetX MNXR157984
